MNXR105694: Y+LAT2 Utilized transport

Reaction: Na(+) [side 1] + L-tryptophan [side 2] + L-phenylalanine [side 1] = Na(+) [side 2] + L-tryptophan [side 1] + L-phenylalanine [side 2]
Mass and charge balanced. Transport between compartments.
Compounds:
- Na(+) (MNXM27; chebi:29101), Na, charge 1, SMILES [Na+]
- L-tryptophan (MNXM741553; chebi:57912), C11H12N2O2, charge 0, SMILES [NH3+][C@@H](CC1=CNC2=C1C=CC=C2)C(=O)[O-]
- L-phenylalanine (MNXM741664; chebi:58095), C9H11NO2, charge 0, SMILES [NH3+][C@@H](CC1=CC=CC=C1)C(=O)[O-]

The same reaction in each source database:
- BiGG r1767 (Y+LAT2 Utilized transport): Sodium [cytosol] + L-Phenylalanine [cytosol] + L-Tryptophan [extracellular] = L-Tryptophan [cytosol] + Sodium [extracellular] + L-Phenylalanine [extracellular]
- VMH r1767: Sodium [extracellular] + L-tryptophan [cytosol] + L-phenylalanine [extracellular] => Sodium [cytosol] + L-phenylalanine [cytosol] + L-tryptophan [extracellular]
